PYGB (phosphorylase, glycogen; brain)
Signalling relations curated in SPIKE. Organism: Homo sapiens.

- Interacts with: ACTN1 (IP) [PMID 16713569]